Insulin signaling pathway in normal and gestational diabetes (GD) conditions
Cellular and Molecular Pathophysiology of Gestational Diabetes. Johnatan Torres-Torres, et al. Int J Mol Sci. 2024 Nov;25(21). PMC11546748, F1

Insulin signaling pathway in normal and gestational diabetes (GD) conditions. (A) Normal insulin signaling. When insulin binds to its receptor, it triggers autophosphorylation on specific tyrosine residues, which creates docking sites for insulin receptor substrates (IRS-1/2). These substrates undergo tyrosine phosphorylation, activating the PI3K pathway. The active PI3K converts PIP2 into PIP3, which recruits and activates Akt at the cell membrane. Activated Akt then facilitates the translocation of GLUT4 vesicles to the cell membrane, allowing glucose uptake into the cell and reducing blood glucose levels. (B) Disrupted insulin signaling in GD. In gestational diabetes, elevated levels of hormones (e.g., human placental lactogen, cortisol) and pro-inflammatory cytokines (e.g., TNF-α, IL-6) induce aberrant serine phosphorylation of IRS-1/2 instead of tyrosine phosphorylation. This modification inhibits IRS function, leading to reduced activation of PI3K. Consequently, the conversion of PIP2 to PIP3 is impaired, decreasing Akt activation. The insufficient activation of Akt prevents GLUT4 vesicles from translocating to the cell membrane, thereby blocking glucose uptake. As a result, glucose remains in the bloodstream, contributing to insulin resistance and hyperglycemia typical of GD

Text mining of the figure suggests these Homo sapiens genes: PRRT2, PRKCA, PRKCB, PRKCD, PRKCE, PRKCG, PRKCH, PRKCI, PRKCQ, PRKCZ, PRKD3, IARS1, IRS1, IRS2, IRS4, PIK3R1, PIK3R2, ARHGEF7, CBFA2T2, PPP1R13B, PPP1R12C, CHUK, IKBKB, IKBKG, IKBKE, TBK1, MAPK8, MAPK9, MAPK10, PIK3CA, PIK3CB, PIK3CD, PIK3CG, PIK3R3, PIK3R4, PIK3R5, PIK3R6, PDK1, PDPK1, AKT1, AKT2, AKT3, SLC2A1, SLC2A4
